Curated chemical-gene interactions, Comparative Toxicogenomics Database
Organism: Homo sapiens

Interactions in context:
- the compound analog binds to and results in decreased activity of BACE1 protein (PMID 15582402)
- the compound binds to and results in decreased activity of BACE1 protein (PMID 15582402)

Compound: OM99-2 (MeSH C414614)
